CNTN3
Organism: Gallus gallus

Ligands in cell-cell communication lists:
1. APP: listed by ConnectomeDB2025; PMID 31318883, 34958801
2. PTPRG (Receptor-type tyrosine-protein phosphatase gamma): listed by ConnectomeDB2025; inferred from the human pair; PMID 20133774